Relations of Homo sapiens RPS29P18 in Comparative Toxicogenomics Database, through Pathway Commons

RPS29P18 is affected by chloropicrin [PMID 26352163].